SynGO synapse annotation of Htr3a
GO-CAM causal activity model. Organism: Rattus norvegicus.
Rationale: "There was a concentration of immunoreactivity in laminae I and II where numerous punctate structures and some cells were located (Fig. 4). Ultrastructural analysis confirmed that the punctate structures were synaptic boutons. In total, 33 boutons were examined with the electron microscope (Fig. 5); these invariably formed pronounced asymmetric synaptic junctions (Fig. 5A) with large and small dendritic profiles (Fig. 5A, D). Occasionally postsynaptic profiles contained vesicle-like structures and were tentatively identified as vesicle-containing dendrites (Fig. 5B)." - Based on the known transmembrane topology of the protein, the "integral component of ... membrane" term was chosen.. Experimental description: "Characterisation of axon terminals in the rat dorsal horn that are immunoreactive for serotonin 5-HT3A receptor subunits"
Gene products: Htr3a

Annotated activities:
1. activity of Htr3a [electron microscopy, immunodetection assay: PMID 12592509]
   occurs in: presynaptic membrane (part of spinal cord) [PMID 12592509]